One subsystem of Kluyveromyces_marxianus-GEM, a genome-scale metabolic model of Kluyveromyces marxianus: 2 reactions and 3 genes.

1. 5,6-dihydro-5-fluorouracil amidohydrolase, EC 3.5.2.2
   5,6-dihydro-5-fluorouracil + H2O → alpha-fluoro-beta-ureidopropionic acid  (cytoplasm)
   Genes: PYD2

2. ATP:5-fluorouridine 5'-phosphotransferase, EC 2.7.1.48
   5-fluorouridine + ATP ⇌ 5-fluorouridine monophosphate + ADP + H+  (cytoplasm)
   Genes: DAS2 or URK1

Subsystem: Drug metabolism - other enzymes